Opening of G protein gated inward rectifying K channels
Key event 1427, AOP-Wiki

Level of organisation: Cellular
Upstream events: Release of G Proteins
Downstream events: hyperpolarisation, neuron

Part of:
- Mu Opioid Receptor Agonism leading to Analgesia via K Channel Opening (AOP 233, as key event)
- Serotonin 1A Receptor Agonism leading to Anti-depressant Activity via K Channel Opening (AOP 235, as key event)